Target family: Mitochondrial phosphate transporters
Class: transporter

Members:
1. Mitochondrial phosphate carrier: SLC25A3 (solute carrier family 25 member 3)